Organism: Photobacterium profundum SS9
Source: RegPrecise 3
Regulator type: Transcription factor
Size: 1 genes in 1 operons
Method: comparative genomics reconstruction; positions are relative to the first gene's start codon

Regulated operons:
Operon PF00892
  Site: ATCTGTACCCA-(13)-AACTATCCCTT-(8)-TACTGTACCCA at -94 (score 15)
  PF00892 (PBPRA2307): Permeases of the drug/metabolite transporter (DMT) superfamily

Regulon: VEA_000881 regulon
Biological process: Metabolite transport
Regulator family: GntR/MocR
Regulator locus tag: PBPRA2308
Regulog: VEA_000881 - Vibrionales
